GalR - Pasteurellales
Pasteurellales, RegPrecise 3

Biological process: Galactose utilization
Effector: Galactose
Regulator family: LacI
Regulator type: Transcription factor
Regulation mode: repressor
Genomes: Haemophilus influenzae Rd KW20 (7 genes); Mannheimia succiniciproducens MBEL55E (8 genes); Haemophilus somnus 2336 (6 genes); Pasteurella multocida subsp. multocida str. Pm70 (7 genes); Aggregatibacter aphrophilus NJ8700 (7 genes)
Most common sites: CAATGTAAACGATTACATTA, TAATGTAATCGTTTACATTG, TTATGTAATCATTTTCATTT, TATTGAAAACGGTTACATTT, AAAAGTAACCGTTTTCAATA, AAATGTAACCGTTTTCAATA

Regulated gene orthologs, most conserved first:
- galT (Galactose-1-phosphate uridylyltransferase (EC 2.7.7.10)): 5 of 5 genomes (HI0820, MS0646, HSM_0108, PM1036, NT05HA_1259)
- galK (Galactokinase (EC 2.7.1.6)): 5 of 5 genomes (HI0819, MS0648, HSM_0109, PM1035, NT05HA_1258)
- galM (Aldose 1-epimerase (EC 5.1.3.3)): 5 of 5 genomes (HI0818, MS0649, HSM_0110, PM1034, NT05HA_1257)
- mglB (Galactose/methyl galactoside ABC transport system, D-galactose-binding periplasmic protein MglB (TC 3.A.1.2.3)): 5 of 5 genomes (HI0822, MS0643, HSM_0105, PM1038, NT05HA_1261)
- mglA (Galactose/methyl galactoside ABC transport system, ATP-binding protein MglA (EC 3.6.3.17)): 5 of 5 genomes (HI0823, MS0642, HSM_0104, PM1039, NT05HA_1262)
- mglC (Galactose/methyl galactoside ABC transporter, permease protein mglC (TC 3.A.1.2.3)): 5 of 5 genomes (HI0824, MS0641, HSM_0103, PM1040, NT05HA_1263)
- galR (Transcriptional regulator for galactose utilization, LacI family): 4 of 5 genomes (HI0821, MS0644, PM1037, NT05HA_1260)
